Organism: Methanobrevibacter smithii ATCC 35061
EC: 4.3.3.6, 3.5.1.2
Specific function: Catalyzes the hydrolysis of glutamine to glutamate and ammonia as part of the biosynthesis of pyridoxal 5'-phosphate. The resulting ammonia molecule is channeled to the active site of PdxS.
Domains: SNO (PF01174)

Pathways
Biosynthesis of cofactors (map01240); pyridoxal 5'-phosphate biosynthesis; Vitamin B6 metabolism (map00750)

Gene Ontology
Biological process: glutamine catabolic process; pyridoxal phosphate biosynthetic process
Molecular function: glutaminase activity; pyridoxal 5'-phosphate synthase (glutamine hydrolysing) activity

References
PMID 17563350

Protein: Pyridoxal 5'-phosphate synthase subunit PdxT (gene PDXT, UniProt A5UK48, HMDBP13046); also called Pdx2, Pyridoxal 5'-phosphate synthase glutaminase subunit